trehalose biosynthesis I

Source: MetaCyc pathway diagram

Processes:
1. D-glucopyranose 6-phosphate + UDP-α-D-glucose => H+ + UDP + α,α-trehalose 6-phosphate
   catalysed by: OtsA (needs or is activated by heparin); OtsA (needs or is activated by K+); trehalose-6-phosphate synthase; Tps1 (needs or is activated by Zn2+, Mn2+, F6P) (inhibited by phosphate); trehalose-6-phosphate synthase (needs or is activated by K+, Na+) (inhibited by α,α-trehalose); trehalose synthase complex (trehalose synthase complex regulatory subunit TSL1, Tps2, Tps1, trehalose synthase complex regulatory subunit TPS3)
2. α,α-trehalose 6-phosphate + H2O => phosphate + α,α-trehalose
   catalysed by: trehalose-6-phosphate phosphatase; OtsB; trehalose phosphatase (needs or is activated by Mg2+) (inhibited by phosphate, D-glucopyranose 6-phosphate); OtsB (needs or is activated by Mg2+) (inhibited by citrate, moenomycin, diumycin); Tps2 (needs or is activated by Mg2+) (inhibited by EDTA, fluoride, F6P); trehalose synthase complex (trehalose synthase complex regulatory subunit TSL1, Tps2, Tps1, trehalose synthase complex regulatory subunit TPS3)

Identifier: TRESYN-PWY
